RHEA:30355: methane monooxygenase (particulate)

Enzyme classification: EC 1.14.18.3, methane monooxygenase (particulate)
Equation: methane + a quinol + O2 = a quinone + methanol + H2O
Left side:
- methane: CHEBI:16183; formula CH4, charge 0; SMILES C
- a quinol [hydroquinones]: CHEBI:24646; formula C6H2O2R4, charge 0; SMILES [1*]c1c([2*])c(O)c([3*])c([4*])c1O
- O2 [dioxygen]: CHEBI:15379; formula O2, charge 0; SMILES O=O
Right side:
- a quinone [1,4-benzoquinones]: CHEBI:132124; formula C6O2R4, charge 0; SMILES [1*]C1=C([2*])C(=O)C([3*])=C([4*])C1=O
- methanol: CHEBI:17790; formula CH4O, charge 0; SMILES CO
- H2O [water]: CHEBI:15377; formula H2O, charge 0; SMILES O
Reaction SMILES (left to right): [H]C([H])([H])[H].[1*]C1=C(O)C([4*])=C([3*])C(O)=C1[2*].O=O>>CO.[1*]C1=C([2*])C(=O)C([3*])=C([4*])C1=O.[H]O[H]
Status: approved, chemically balanced.
Cross-references: MetaCyc RXN-12219; KEGG R09518

Enzymes curated in Swiss-Prot (2 proteins, 1 organisms):
- Methylococcus capsulatus (strain ATCC 33009 / NCIMB 11132 / Bath): pmoB1, Particulate methane monooxygenase alpha subunit (G1UBD1; experimental; PMID:7646068); pmoA1, Particulate methane monooxygenase beta subunit (Q607G3; experimental; PMID:7646068)

Literature: PMID:7646068, PMID:16101279
